Curated chemical-gene interactions, Comparative Toxicogenomics Database
Organism: Bos taurus

Effects on cell and tissue processes:
- [the compound results in increased abundance of Nitric Oxide] which results in increased apoptotic DNA fragmentation, in Kidney Glomerulus, Endothelial Cells, Cells, Cultured (PMID 8982730)
- [the compound results in increased abundance of Nitric Oxide] which results in increased apoptotic process, in Kidney Glomerulus, Endothelial Cells, Cells, Cultured (PMID 8982730)

Compound: S-Nitrosoglutathione (MeSH D026422)
